Reaction catalysed:
- phycoerythrobilin-L-cysteinyl(82)-[C-phycoerythrin alpha-subunit] = apo-L-cysteinyl(82)-[C-phycoerythrin alpha-subunit] + (2R,3E)-phycoerythrobilin
Rhea reactions: phycoerythrobilin-L-cysteinyl(82)-[C-phycoerythrin alpha-subunit] = apo-L-cysteinyl(82)-[C-phycoerythrin alpha-subunit] + (2R,3E)-phycoerythrobilin (RHEA:68624)

This is EC 4.4.1.39, C-phycoerythrin alpha-cysteine-82 phycoerythrobilin lyase.
Class: Lyases (EC 4.-.-.-) > Carbon-sulfur lyases (EC 4.4.-.-) > Carbon-sulfur lyases (EC 4.4.1.-)
Comments:
- The enzyme, characterized from the cyanobacterium Microchaete diplosiphon, catalyzes the attachment of the phycobilin chromophore (3E)-phycoerythrobilin (PEB) to cysteine 82 of the alpha subunit of the phycobiliprotein C-phycoerythrin.
- The numbering used here corresponds to the enzyme from Microchaete diplosiphon, and could vary slightly in other organisms.
- Activity is greatly enhanced in the presence of the chaperone-like protein CpeZ.
- The reaction could also be catalyzed by EC 4.4.1.29, but much less efficiently.
